Relations of Homo sapiens SLC7A11 in PhosphoSitePlus, through Pathway Commons

SLC7A11 has its phosphorylation controlled by AKT1 [PMID 17081983, 18691976, 19369195, 19651622, 20071362, 20363803 and 16 more]; MTOR [PMID 17081983, 18691976, 19369195, 19651622, 20071362, 20363803 and 16 more].